glutamine
Type: small molecule
Organism: Homo sapiens
Identifier: CHEBI:28300

Curated causal relations that act on it:
- CAD (Multifunctional protein CAD) down-regulates the quantity of glutamine (small molecule) by chemical modification.
  Evidence (PMID 24332717; Homo sapiens): In animals, the first three reactions of the pathway are catalyzed by CAD, an 240 kDa multifunctional protein that combines glutamine-dependent carbamyl phosphate synthetase (GLNCPSase), aspartate transcarbamylase (ATCase), and dihydroorotase (DHOase) activities
- CPS1 (Carbamoyl-phosphate synthase [ammonia], mitochondrial) down-regulates the quantity of glutamine (small molecule) by chemical modification.
  Evidence (PMID 15096496; Homo sapiens): CPSase catalyzes the synthesis of carbamoyl phosphate from glutamine, bicarbonate, and two ATP molecules
- GLS2 (Glutaminase liver isoform, mitochondrial) down-regulates the quantity of glutamine (small molecule) by chemical modification.
  Evidence (PMID 22049910; Homo sapiens): Glutaminase (GLS1/2) catalyzes the conversion of L-glutamine to L-glutamate and ammonia.
- Multiaminoacyl-tRNA synthetase (complex: EEF1E1, EPRS1, DARS1, IARS1, QARS1, RARS1, MARS1, AIMP1, AIMP2, KARS1, LARS1) down-regulates the quantity of glutamine (small molecule) by chemical modification.
  Evidence (PMID 28271488; Homo sapiens): Aminoacyl-tRNA synthetases (AARSs) are essential enzymes that specifically aminoacylate one tRNA molecule by the cognate amino acid. In mammals, nine synthetases, those specific for amino acids Arg, Asp, Gln, Glu, Ile, Leu, Lys, Met and Pro, associate into a multi-aminoacyl-tRNA synthetase complex, an association which is believed to play a key role in the cellular organization of translation, but also in the regulation of the translational and nontranslational functions of these enzymes.